Glutamine/Glutamate/Aspartate/Asparagine Biosynthesis in Methanococcus maripaludis
Subsystem of Richards2016 - Genome-scale metabolic reconstruction of Methanococcus maripaludis (iMR539) (BioModels BIOMD0000001099), a genome-scale metabolic model of Methanococcus maripaludis. It holds 3 reactions and 5 genes.

1. L-Glutamate:ammonia ligase (ADP-forming), EC 6.3.1.2
   ATP + NH3 + L-Glutamate → H+ + Phosphate + ADP + L-Glutamine  (cytosol)
   Genes: MMP1206

2. L-Glutamate:NADP+ oxidoreductase (transaminating), EC 1.4.1.13
   NADP + 2 L-Glutamate ⇌ H+ + NADPH + L-Glutamine + 2-Oxoglutarate  (cytosol)
   Genes: MMP0082 and MMP0081 and MMP0080

3. L-aspartate:L-glutamine amido-ligase (AMP-forming), EC 6.3.5.4
   H2O + ATP + L-Aspartate + L-Glutamine → PPi + L-Glutamate + AMP + L-Asparagine  (cytosol)
   Genes: MMP0918